SW 163C
KEGG compound C15763

## Properties
Formula: C52H60N10O14S2
Exact mass: 1112.3732
Mol weight: 1113.2214
Sequence: 0 3HQA  1 D-Ser  2 Ala  3 Cys  4 N-Methyl-cyclopropane  (Dimer)
Type: NRP

## Comment
3 Cys is modified by N-methyl. (i.e. N-Methylcysteine, MeCys)

## Cross-references
PubChem: 47205089
ChEBI: 80087
NIKKAJI: J1.586.828G
